Pathway figure: Working model for amplified cross-talk between CXCR4 and EGFR to promote gastric cancer metastasis
Paper: Positive Cross-Talk Between CXC Chemokine Receptor 4 (CXCR4) and Epidermal Growth Factor Receptor (EGFR) Promotes Gastric Cancer Metastasis via the Nuclear Factor kappa B (NF-κB)-Dependent Pathway. Yu Cheng, et al. Med Sci Monit. 2020;26:e925019-1-e925019-11. PMC7488916, Figure 6
Candidate Homo sapiens genes, from OCR of the figure and alias matching: CXCL12, EGF, CXCR4, EGFR

Caption: A working model for amplified cross-talk between CXCR4 and EGFR to promote gastric cancer metastasis. A positive feedback loop of CXCR4/EGFR-NF-κB-CXCR4/EGFR exists in the gastric cancer signaling network, which ultimately increases gastric cancer cellular metastasis.
